Pathway figure: Metformin prevents BAFF activation of Erk1/2 from B-cell proliferation and survival by impeding mTOR-PTEN/Akt signaling pathway
Paper: Metformin prevents BAFF activation of Erk1/2 from B-cell proliferation and survival by impeding mTOR-PTEN/Akt signaling pathway. Xiaoling Chen, et al. Int Immunopharmacol. ;96:107771-107771. PMC9295024, F7

Caption: Potential mechanisms of how metformin inhibits hsBAFF-stimulated B-cell proliferation and survival. Metformin prevents BAFF activation of Erk1/2 from cell proliferation and survival by impeding mTOR-PTEN/Akt signaling pathway in normal and neoplastic B-lymphoid cells.
